Ortholog: small nucleolar RNA SNORD4
KEGG ortholog K27197
Symbol: SNORD4

Functional classification:
  KEGG Orthology (KO) > Brite Hierarchies > Protein families: genetic information processing > Ribosome biogenesis
  KEGG Orthology (KO) > Brite Hierarchies > RNA family > Non-coding RNAs
  Ribosome biogenesis > Related small nucleolar RNAs > Box C/D snoRNAs > SnoRNAs act as guides for 2'-O-ribose methylation
  Non-coding RNAs > Small nucleolar RNA

Genes in model organisms:
  Homo sapiens (human): SNORD4B, SNORD4A
  Mus musculus (house mouse): Snord4a
  Rattus norvegicus (rat): Snord4a
  Danio rerio (zebrafish): 137488883

References:
  Fan W et al. Cloning, sequencing, gene organization, and localization of the human ribosomal protein RPL23A gene. Genomics 46:234-9 (1997) PMID:9417910
  Dieci G et al. Eukaryotic snoRNAs: a paradigm for gene expression flexibility. Genomics 94:83-8 (2009) PMID:19446021
